Reaction: a 1,2-diacyl-sn-glycero-3-phospho-1'-(3'-O-L-lysyl)-sn-glycerol (MNXM6848) + tRNA (MNXM91319) = Phosphatidylglycerol (MNXM725992) + L-Lysyl-tRNA (MNXM741244)
Not balanced or not checked.

The same reaction in each source database:
- ModelSEED: L-Lysyl-tRNA + Phosphatidylglycerol = tRNA + 3-Phosphatidyl-1'-(3'-O-L-lysyl)glycerol

Names: L-lysyl-tRNA:phosphatidylglycerol 3-O-lysyltransferase; R03771; lysyltransferase
EC numbers: 2.3.2.3 (lysyltransferase)
Source identifiers: ModelSEED rxn06481
MetaNetX MNXR135259
